AIM2 (SGD:S000000047)
Organism: Saccharomyces cerevisiae S288C
Type: Gene Ontology causal activity model

Annotated activities:
- AIM2 has no recorded biological process [GO_REF:0000015]
- AIM2 has no recorded molecular function [GO_REF:0000015]
Other statements:
- AIM2 (located in cytoplasm) [PMID 14562095]